Isofenphos
KEGG compound C11002

[Properties]
  Formula: C15H24NO4PS
  Exact mass: 345.1164
  Mol weight: 345.40

[Classification]
  Pesticides > Obsolete pesticides > Insecticides > Organophosphorus insecticides

[Cross-references]
  CAS: 25311-71-1
  PubChem: 13185
  ChEBI: 6009
  NIKKAJI: J19.923K
